Curated chemical-gene interactions, Comparative Toxicogenomics Database
Organism: Macaca mulatta

Effects on cell and tissue processes:
- the compound results in decreased cellular metabolic process, in Hepatocytes, Cells, Cultured (PMID 34509578)
- the compound results in decreased cellular response to DNA damage stimulus, in Hepatocytes, Cells, Cultured (PMID 34509578)

Compound: Cadmium Chloride (MeSH D019256)
